MNXR165739: beta-1,4-mannosyl-glycoprotein 4-beta-N-acetylglucosaminyltransferase

Reaction: N(4)-{beta-D-GlcNAc-(1->2)-alpha-D-Man-(1->3)-[beta-D-GlcNAc-(1->2)-alpha-D-Man-(1->6)]-beta-D-Man-(1->4)-beta-D-GlcNAc-(1->4)-beta-D-GlcNAc}-L-asparaginyl-[protein] + UDP-N-acetyl-alpha-D-glucosamine = N(4)-{beta-D-GlcNAc-(1->2)-alpha-D-Man-(1->3)-[beta-D-GlcNAc-(1->4)]-[beta-D-GlcNAc-(1->2)-alpha-D-Man-(1->6)]-beta-D-Man-(1->4)-beta-D-GlcNAc-(1->4)-beta-D-GlcNAc}-L-asparaginyl-[protein] + UDP
Not balanced or not checked.
EC numbers: 2.4.1.144 (beta-1,4-mannosyl-glycoprotein 4-beta-N-acetylglucosaminyltransferase)

The same reaction in each source database:
- Rhea 15509: N(4)-{beta-D-GlcNAc-(1->2)-alpha-D-Man-(1->3)-[beta-D-GlcNAc-(1->2)-alpha-D-Man-(1->6)]-beta-D-Man-(1->4)-beta-D-GlcNAc-(1->4)-beta-D-GlcNAc}-L-asparaginyl-[protein] + UDP-N-acetyl-alpha-D-glucosamine = N(4)-{beta-D-GlcNAc-(1->2)-alpha-D-Man-(1->3)-[beta-D-GlcNAc-(1->4)]-[beta-D-GlcNAc-(1->2)-alpha-D-Man-(1->6)]-beta-D-Man-(1->4)-beta-D-GlcNAc-(1->4)-beta-D-GlcNAc}-L-asparaginyl-[protein] + UDP + H(+)
